Simon2019 - NIK-dependent p100 processing into p52 and IkBd degradation, Michaelis-Menten, SBML 2v4 (BioModels BIOMD0000000869, file MM-p52-IkBd.xml)

Organism: Homo sapiens

This model represents NIK-dependent p100 processing into p52 and NIK-dependent IkBd degradation with Michaelis-Menten kinetics. Compare this Michaelis-Menten representation to the mass action model in which the dose-response to increasing p100 mRNA is no longer monotonic due to substrate complex competition.
Publication: Substrate complex competition is a regulatory motif that allows NFκB RelA to license but not amplify NFκB RelB | Simon Mitchell, Alexander Hoffmann | Proceedings of the National Academy of Sciences of the United States of America , 4/ 2019 , DOI: 10.1073/pnas.1816000116 | Institute for Quantitative and Computational Biosciences, University of California, Los Angeles, CA 90095 | Signaling pathways often share molecular components, tying the activity of one pathway to the functioning of another. In the NFκB signaling system, distinct kinases mediate inflammatory and developmental signaling via RelA and RelB, respectively. Although the substrates of the developmental, so-called noncanonical, pathway are induced by inflammatory/canonical signaling, crosstalk is limited. Through dynamical systems modeling, we identified the underlying regulatory mechanism. We found that as the substrate of the noncanonical kinase NIK, the nfkb2 gene product p100, transitions from a monomer to a multimeric complex, it may compete with and inhibit p100 processing to the active p52. Although multimeric complexes of p100 (IκBδ) are known to inhibit preexisting RelA:p50 through sequestration, here we report that p100 complexes can inhibit the enzymatic formation of RelB:p52. We show that the dose–response systems properties of this complex substrate competition motif are poorly accounted for by standard Michaelis–Menten kinetics, but require more detailed mass action formulations. In sum, although tonic inflammatory signaling is required for adequate expression of the noncanonical pathway precursors, the substrate complex competition motif identified here can prevent amplification of the active RelB:p52 dimer in elevated inflammatory conditions to ensure reliable RelB-dependent developmental signaling independent of inflammatory context.

Compartments: compartment (size 1)

Species
- p100t: initial 2.5; fixed; Ensembl ENSG00000077150
- p100: initial 0; UniProt Q00653 NFKB2
- p52: initial 0; UniProt Q00653 NFKB2
- NIK: initial 10; UniProt Q99558 MAP3K14
- IkBd: initial 0; UniProt Q00653 NFKB2

Reactions
1. p100 mRNA Expressions: p100t => p100
   rate = compartment * k1 * p100t
   with k1 = 0.2
2. p100 processing: p100 => p52
   modifier: NIK (raises the rate)
   rate = compartment * MM_Kcat(NIK, kcat, p100, Km)
   with kcat = 0.05, Km = 10
3. p52 degradation: p52 => (nothing)
   rate = compartment * k1 * p52
   with k1 = 0.00038
4. p100 degradation: p100 => (nothing)
   rate = compartment * k1 * p100
   with k1 = 0.00038
5. p100 dimerization: 2 p100 <=> IkBd
   rate = compartment * (k1 * p100^2 - k2 * IkBd)
   with k1 = 1.6e-05, k2 = 0.00024
6. IkBd degradation: IkBd => (nothing)
   rate = compartment * k1 * IkBd
   with k1 = 0.00038
7. IkBd degradation by NIK: IkBd => (nothing)
   modifier: NIK (raises the rate)
   rate = compartment * MM_Kcat(NIK, kcat, IkBd, Km)
   with kcat = 0.05, Km = 10

Functions
- MM_Kcat(E, kcat, S, Km) = E * kcat * S / (Km + S)